MNXR129724: hydroxyacylglutathione hydrolase

Reaction: Glycolylate (MNXM167858) + glutathione (MNXM490899) = S-Glycolylglutathione (MNXM169066) + H2O (WATER)
Not balanced or not checked.
Compounds:
- Glycolylate (MNXM167858; sabiorkM:25343)
- glutathione (MNXM490899; chebi:57925), C10H16N3O6S, charge -1, SMILES [NH3+][C@@H](CCC(=O)N[C@@H](CS)C(=O)NCC(=O)[O-])C(=O)[O-]
- S-Glycolylglutathione (MNXM169066; sabiorkM:25344), C12H19N3O8S, charge 0, SMILES N[C@@H](CCC(=O)O)C(O)=N[C@@H](CSC(=O)CO)C(O)=NCC(=O)O
- H2O (WATER; mnx:WATER), H2O, charge 0, SMILES [H]O[H]
EC numbers: 3.1.2.6 (hydroxyacylglutathione hydrolase)

The same reaction in each source database:
- SABIO-RK 10447: H2O + S-Glycolylglutathione = Reduced glutathione + Glycolylate
